# TDP2
Organism: Homo sapiens
Identifier: O95551
Protein name: Tyrosyl-DNA phosphodiesterase 2

Regulation collected from pathway and interaction resources:
- TRAF6 (TNF receptor-associated factor 6) activates TDP2 [HPRD, InnateDB, SIGNOR, SPIKE; PMID 10764746, 21980489, 16189514]
- MAPK6 (Mitogen-activated protein kinase 6) activates TDP2 [PhosphoSite, REACH, RLIMS-P, SIGNOR, iPTMnet; PMID 26701725, 29216365]
- ACVR1B (Activin receptor type-1B) activates TDP2 [PhosphoSite, SIGNOR, dbPTM, iPTMnet; PMID 18039968]
- Signalling regulators without a cited paper, each activates TDP2: MAP3K7, PRKCZ, STK17A, SYK [Wang]
- Signalling regulators without a cited paper, each inhibits TDP2: PARK7 [Wang]
- Phosphorylation at Ser60 by MAPK6 [PhosphoSite, REACH, RLIMS-P, SIGNOR; PMID 26701725, 29216365]
- Phosphorylation at Thr88 by ACVR1B [PhosphoSite, SIGNOR, dbPTM; PMID 18039968]
- Phosphorylation at Thr92 by ACVR1B [PhosphoSite, SIGNOR, dbPTM; PMID 18039968]
- Binding partners, no direction known: CD40 [HPRD, Lit-BM-17, SPIKE, Wang; PMID 10764746, 16189514]; ETS1 [HINT, HPRD, Lit-BM-17, SPIKE; PMID 12743594, 15247905, 16189514]; SKIL [HPRD, SPIKE; PMID 15231748]; SUMO1 [HINT, HPRD, LMPID, Lit-BM-17, SPIKE; PMID 14609633, 16524884, 16189514]; SUMO2 [LMPID, Lit-BM-17; PMID 16524884]; SUMO3 [HINT, LMPID; PMID 16524884, 35914814]; TNFRSF1B [HPRD, Lit-BM-17; PMID 10764746]; TRAF2 [HPRD, SPIKE; PMID 10764746, 16713569]; TRAF5 [HPRD, SPIKE; PMID 10764746, 16189514]; UBE2I [HPRD, SPIKE; PMID 14609633, 16713569]

Intercellular roles and location: intracellular